MMS19 (MMS19 nucleotide excision repair homolog (S. cerevisiae))
Signalling relations curated in SPIKE. Organism: Homo sapiens.

- Interacts with: MLF2 (Y2H) [PMID 17145710, 17353931]; PHLDA3 (Y2H) [PMID 17145710, 17353931]; PHB2 (Y2H) [PMID 17145710, 17353931]; TSC22D1 (Y2H) [PMID 17145710, 17353931]; BRF2 (Y2H) [PMID 17145710, 17353931]; PTP4A3 (Y2H) [PMID 17145710, 17353931]; MCC (Y2H) [PMID 17145710]; CIAO1 (Y2H) [PMID 17145710, 17353931]; ILK (Y2H) [PMID 17145710, 17353931]; GIPC1 (Y2H) [PMID 17145710, 17353931]; SIL1 (IP) [PMID 17353931]; CDK4 (Y2H) [PMID 17145710, 17353931]